TSC22D4: innate immunity interactions
Curated in InnateDB. Organism: Homo sapiens.

- SMAD3 physically associates with TSC22D4 (physical association). coimmunoprecipitation, epithelial cell, embryonic kidney cell line, PMID 21988832